Differences in microbial community diversity, assembly process and nitrogen-cycling genes between habitats and regions
Distinct genes and microbial communities involved in nitrogen cycling between monsoon- and westerlies-dominated Tibetan glaciers. Zhihao Zhang, et al. Nat Commun. 2025;16(NA). PMC12216452, F6

Nitrogen cycle pathways and key genes are shown in cycle maps, with dotted lines indicating pathways where the proportion of nitrogen-cycling species is less than 1%, and thicker solid lines indicating higher relative abundance of species with the gene. Enriched SGBs (based on Fig. 3C) are colored by habitat and shaped by region. Rectangular interior background color gradients indicate regional differences in alpha diversity (based on Fig. 3A). Right triangles at the edges indicate high and low variations in diversity and deterministic processes between habitats, and regional variations in temperature and nitrate concentrations
